Ptgs2 (MGI:MGI:97798)
GO-CAM causal activity model. Organism: Mus musculus.

Annotated activities:
- Ptgs2 acts causally upstream of or within decidualization [PMID 10385625]
- Ptgs2 acts causally upstream of or within regulation of blood pressure [PMID 12093889]
- Ptgs2 acts causally upstream of or within anagen [PMID 15713628]
- Ptgs2 acts causally upstream of or within cellular response to fluid shear stress [PMID 24841674]
- Ptgs2 acts causally upstream of or within regulation of cell population proliferation (occurs in intestine) [PMID 10783317]
- Ptgs2 acts causally upstream of or within embryo implantation [PMID 10385625]
- Ptgs2 acts causally upstream of or within response to nematode (occurs in lung) [PMID 32484881]
- Ptgs2 acts causally upstream of or within cyclooxygenase pathway [PMID 1419907]
- Ptgs2 acts causally upstream of or within regulation of cell population proliferation (occurs in small intestine) [PMID 8945508]
- Ptgs2 acts causally upstream of or within prostaglandin secretion (input prostaglandin E2) [PMID 32484881]
- Ptgs2 acts causally upstream of or within bone mineralization [PMID 18519738]
- Ptgs2 has prostaglandin-endoperoxide synthase activity [PMID 1419907]
Other statements:
- Ptgs2 (located in cytoplasm (part of ductus deferens; part of epidermal cell)) [PMID 12021206]
- Ptgs2 (located in neuron projection (part of retina)) [PMID 12355421]
- Ptgs2 (located in neuron projection) [PMID 12355421]
- Ptgs2 (located in not nucleus (part of epidermal cell (part of ductus deferens))) [PMID 12021206]